Organism: Francisella tularensis subsp. tularensis (strain FSC 198)

Member: Pyridoxal 5'-phosphate synthase subunit PdxS, gene pdxS (FTF0511), UniProt Q14IU8, EC 4.3.3.6
  aldehydo-D-ribose 5-phosphate + D-glyceraldehyde 3-phosphate + L-glutamine = pyridoxal 5'-phosphate + L-glutamate + phosphate + 3 H2O + H(+) [RHEA:31507]
  Function: Catalyzes the formation of pyridoxal 5'-phosphate from ribose 5-phosphate (RBP), glyceraldehyde 3-phosphate (G3P) and ammonia. The ammonia is provided by the PdxT subunit. Can also use ribulose 5-phosphate and dihydroxyacetone phosphate as substrates, resulting from enzyme-catalyzed isomerization of RBP and G3P, respectively.
  Evidence for the pathway: by sequence model
Member: Pyridoxal 5'-phosphate synthase subunit PdxT, gene pdxT (FTF0512), UniProt Q14IU7, EC 4.3.3.6, 3.5.1.2
  aldehydo-D-ribose 5-phosphate + D-glyceraldehyde 3-phosphate + L-glutamine = pyridoxal 5'-phosphate + L-glutamate + phosphate + 3 H2O + H(+) [RHEA:31507]
  L-glutamine + H2O = L-glutamate + NH4(+) [RHEA:15889]
  Function: Catalyzes the hydrolysis of glutamine to glutamate and ammonia as part of the biosynthesis of pyridoxal 5'-phosphate. The resulting ammonia molecule is channeled to the active site of PdxS.
  Evidence for the pathway: by sequence model

Pathway: pyridoxal 5'-phosphate biosynthesis (cofactor biosynthesis) in Francisella tularensis subsp. tularensis (strain FSC 198).
